A KEGG ortholog group

Pathways
  Cytokine-cytokine receptor interaction (map04060)
  Viral protein interaction with cytokine and cytokine receptor (map04061)
  TNF signaling pathway (map04668)
  Adipocytokine signaling pathway (map04920)
  Amyotrophic lateral sclerosis (map05014)
  Pathways of neurodegeneration - multiple diseases (map05022)
  Human immunodeficiency virus 1 infection (map05170)

Diseases
  Graft-versus-host disease (H00084)

Functional classification
  KEGG Orthology (KO) > Brite Hierarchies > Protein families: signaling and cellular processes > Cytokine receptors
  KEGG Orthology (KO) > Brite Hierarchies > Protein families: signaling and cellular processes > CD molecules
  Cytokine receptors > Tumor necrosis factor receptors > TNF receptor superfamily
  CD molecules > Proteins

Name of this ortholog: tumor necrosis factor receptor superfamily member 1B
KEGG ortholog K05141
Symbol: TNFRSF1B, TNFR2, CD120b

Genes in model organisms
  Homo sapiens (human): TNFRSF1B
  Mus musculus (house mouse): Tnfrsf1b
  Rattus norvegicus (rat): Tnfrsf1b
  Danio rerio (zebrafish): tnfrsf1b

Cross-references
  GO: 0005031

References
  Kohno T et al. A second tumor necrosis factor receptor gene product can shed a naturally occurring tumor necrosis factor inhibitor. Proc Natl Acad Sci U S A 87:8331-5 (1990) PMID:2172983
  Lainez B et al. Identification and characterization of a novel spliced variant that encodes human soluble tumor necrosis factor receptor 2. Int Immunol 16:169-77 (2004) doi:10.1093/intimm/dxh014
